Complex: KCNQ2-KCNQ3-KCNE2 complex
Species: Homo sapiens
Database: CORUM
Description: KCNE2 associates with KCNQ2 and/or KCNQ3 subunits. In transiently transfected COS cells, KCNE2 expression produces an acceleration of deactivation kinetics of KCNQ2 and of the KCNQ2-KCNQ3 complex (PMID: 11034315). Immunoprecipitation experiments have indeed shown thatKCNE2 is associated with both KCNQ2 and KCNQ3 subunits (PMID: 11034315).
Synonyms: Kv7.2-Kv7.3-MIRP1 complex
Functions: potassium ion transmembrane transport
Cell line: Transfected COS cells
Purification: coimmunoprecipitation
Reference: PMID 11034315

Subunits (3):
- KCNE2 (potassium voltage-gated channel subfamily E regulatory subunit 2): Potassium voltage-gated channel subfamily E member 2
- KCNQ2 (potassium voltage-gated channel subfamily Q member 2): Potassium voltage-gated channel subfamily KQT member 2
- KCNQ3 (potassium voltage-gated channel subfamily Q member 3): Potassium voltage-gated channel subfamily KQT member 3
